DRC4 (growth arrest-specific 8)
Signalling relations curated in SPIKE. Organism: Homo sapiens.

- Interacts with: CIAO1 (Y2H) [PMID 17145710, 17353931]